Organism: Escherichia coli O6:H1 (strain CFT073 / ATCC 700928 / UPEC)

Sub-pathway: L-glutamate 5-semialdehyde from L-glutamate
Step 1 of 2: Glutamate 5-kinase, gene proB (c0389), UniProt P0A7B6, EC 2.7.2.11
  L-glutamate + ATP = L-glutamyl 5-phosphate + ADP [RHEA:14877]
  Location: Cytoplasm
  Function: Catalyzes the transfer of a phosphate group to glutamate to form L-glutamate 5-phosphate.
  Evidence for the pathway: by sequence model
Step 2 of 2: Gamma-glutamyl phosphate reductase, gene proA (c0390), UniProt Q8FKM3, EC 1.2.1.41
  L-glutamate 5-semialdehyde + phosphate + NADP(+) = L-glutamyl 5-phosphate + NADPH + H(+) [RHEA:19541]
  Location: Cytoplasm
  Function: Catalyzes the NADPH-dependent reduction of L-glutamate 5-phosphate into L-glutamate 5-semialdehyde and phosphate. The product spontaneously undergoes cyclization to form 1-pyrroline-5-carboxylate.
  Evidence for the pathway: by sequence model

Pathway: L-proline biosynthesis (amino-acid biosynthesis) in Escherichia coli O6:H1 (strain CFT073 / ATCC 700928 / UPEC).
